A logical model

Compartments: extracellular; cytosol

Species
- Ge [extracellular]: symbol S_6; fixed. extracellular glucose
- Lem [extracellular]: symbol S_8; fixed. extracellular lactose at medium concentrations
- Le [extracellular]: symbol S_10; fixed. extracellular lactose at high concentrations
- R [cytosol]: symbol S_1; initial 0; levels 0-1. Gene Name: lacI lac operon repressor protein at high concentrations UniProt ID: P03023 Gene ID: 945007
- B [cytosol]: symbol S_2; initial 0; levels 0-1. lac b-galactosidase Gene Name: lacZ UniProt ID: P00722 Gene ID: 945006
- M [cytosol]: symbol S_3; initial 0; levels 0-1. lac mRNA
- L [cytosol]: symbol S_4; initial 0; levels 0-1. internal lactose at high concentrations
- Am [cytosol]: symbol S_5; initial 0; levels 0-1. allolactose at medium concentrations
- P [cytosol]: symbol S_7; initial 0; levels 0-1. lac permease Gene: lacY UniProt ID: P02920 Gene ID: ID: 949083
- Lm [cytosol]: symbol S_9; initial 0; levels 0-1. internal lactose in medium levels
- Rm [cytosol]: symbol S_11; initial 0; levels 0-1. lac operon repressor protein at medium concentrations Gene Name: lacI UniProt ID: P03023 Gene ID: 945007
- A [cytosol]: symbol S_12; initial 0; levels 0-1. allolactose at high concentrations
- C [cytosol]: symbol S_13; initial 0; levels 0-1. CAP (also known as CRP: cAMP receptor protein) Gene Name: crp UniProt ID: P0ACJ8 Gene ID: 947867

Logical rules
- R [cytosol]: level 1 if not (S_5 = 1 or S_12 = 1); otherwise 0
   inputs: Am [cytosol] (inhibits), A [cytosol] (inhibits)
   The lac repressor is active unless inhibited by allolactose (at high and medium concentrations).
- B [cytosol]: level 1 if S_3 = 1; otherwise 0
   inputs: M [cytosol] (activates)
   Translation of the lac mRNA later gives rise to b-galactosidase.
- M [cytosol]: level 1 if S_13 = 1 and not (S_1 = 1 or S_11 = 1); otherwise 0
   inputs: C [cytosol] (activates), Rm [cytosol] (inhibits), R [cytosol] (inhibits)
   The lac repressor, at high and medium levels, inhibits transcription of the lac operon. CAP upregulates lac mRNA expression.
- L [cytosol]: level 1 if S_10 = 1 and S_7 = 1 and not (S_6 = 1); otherwise 0
   inputs: Ge [extracellular] (inhibits), Le [extracellular] (activates), P [cytosol] (activates)
   The presence of extracellular glucose inhibits the uptake of lactose into the cell. Lac permease, with the presence of extracellular lactose, leads to the presence of internal lactose.
- Am [cytosol]: level 1 if S_9 = 1 or S_4 = 1; otherwise 0
   inputs: Lm [cytosol] (activates), L [cytosol] (activates)
   Internal lactose, at medium or high concentrations, is needed for the formation of allolactose. The conversion of lactose to allolactose is being preformed by a basal level of beta-galactosidase proteins, not shown in this model.
- P [cytosol]: level 1 if S_3 = 1; otherwise 0
   inputs: M [cytosol] (activates)
   Translation of the lac mRNA later gives rise to lac permease.
- Lm [cytosol]: level 1 if S_8 = 1 and S_7 = 1 and not (S_6 = 1) or S_10 = 1 and not (S_6 = 1); otherwise 0
   inputs: Ge [extracellular] (inhibits), Le [extracellular] (activates), Lem [extracellular] (activates), P [cytosol] (activates)
   Lac permease, with the presence of extracellular lactose at a medium concentration, leads to the presence of internal lactose. The presence of extracelllular glucose inhibits the uptake of lactose into the cell. Extracellular lactose at a high concentration is able to enter the cell via diffusion or through the basal value of permeases in the cell membrane (not modeled).
- Rm [cytosol]: level 1 if S_1 = 1 or not (S_1 = 1 or S_5 = 1 or S_12 = 1); otherwise 0
   inputs: R [cytosol] (activates), Am [cytosol] (inhibits), A [cytosol] (inhibits)
   The lac repressor is active at least at medium levels unless inhibited by allolactose (at high and medium concentrations) or if the lac repressor is already on.
- A [cytosol]: level 1 if S_4 = 1 and S_2 = 1; otherwise 0
   inputs: B [cytosol] (activates), L [cytosol] (activates)
   Internal lactose combined with beta-galactosidase produces allolactose.
- C [cytosol]: level 1 if not (S_6 = 1); otherwise 0
   inputs: Ge [extracellular] (inhibits)
   Extracellular glucose prevents the formation of CAP.

This is Lac Operon (SBML model, repository sybila/biodivine-boolean-models).

Publication: PMID 21563979

Our model includes the two main glucose control mechanisms of catabolite repression and inducer exclusion. We show that this Boolean model is capable of predicting the ON and OFF steady states and bistability. Further, we present a reduced model which shows that lac mRNA and lactose form the core of the lac operon, and that this reduced model exhibits the same dynamics.